Transcription factor: TBP (TATA-box binding protein)
Organism: Homo sapiens
Source: CollecTRI
Content: signed transcription factor to target gene interactions collected from curated and text-mined resources

Activated targets (10):
- LIN28B (lin-28 RNA binding posttranscriptional regulator B): ExTRI, SIGNOR, TRRUST; PMID 23494474
- FOS (Fos proto-oncogene, AP-1 transcription factor subunit): ExTRI, NTNU curated, TRRUST; PMID 15767669
- RPL32 (ribosomal protein L32): ExTRI, GEREDB; PMID 1497610, 8325365
- MBP (myelin basic protein): GEREDB; PMID 1698607
- CYC1 (cytochrome c1): ExTRI, NTNU curated; PMID 11401707, 7991556
- PMF1 (polyamine modulated factor 1): DoRothEA-A; PMID 2153298, 2159384, 9388207
- GH1 (growth hormone 1): GEREDB; PMID 12878587
- JUN (Jun proto-oncogene, AP-1 transcription factor subunit): ExTRI, GEREDB; PMID 17074809, 21106530
- RARB (retinoic acid receptor beta): ExTRI, GEREDB; PMID 1316240, 8971343
- PTGS2 (prostaglandin-endoperoxide synthase 2): ExTRI, NTNU curated; PMID 10196169, 18204072

Repressed targets (6):
- BCL2 (BCL2 apoptosis regulator): ExTRI, TRRUST; PMID 11313951
- ERBB2 (erb-b2 receptor tyrosine kinase 2): ExTRI, GEREDB; PMID 7721862
- FUS (FUS DNA/RNA binding protein): TRRUST; PMID 19841068
- IBSP (integrin binding sialoprotein): GEREDB; PMID 8761475
- IL6 (interleukin 6): TRRUST; PMID 9209275
- NF1 (neurofibromin 1): ExTRI, NTNU curated, TRRUST; PMID 15767669

Targets with no sign in the literature, counted as activated by default (151):
- ABCB1: ExTRI; PMID 23133566
- ACHE (acetylcholinesterase (Yt blood group)): ExTRI; PMID 10384288, 8537118
- ADH1B: ExTRI; PMID 18250152
- ADH4: ExTRI; PMID 12820973
- ADRA1D: ExTRI; PMID 18391020
- AFM: ExTRI; PMID 16412700
- AGTR2: ExTRI; PMID 23978469
- AKT1: ExTRI; PMID 21991300
- ANK1: ExTRI; PMID 20479128
- APP: DoRothEA-A, HTRI, TRRUST; PMID 8015372
- AURKA: ExTRI; PMID 17098936
- BDKRB1: ExTRI, TRRUST; PMID 15705059
- BDP1: ExTRI; PMID 19620725
- BGLAP: ExTRI; PMID 9303434, 9388207
- BRF1: ExTRI; PMID 18700021, 21106530, 9155032
- BRF2: ExTRI; PMID 12016223, 18700021
- BTAF1: ExTRI; PMID 10082549
- BTK: ExTRI; PMID 16945932
- C4B_2: ExTRI; PMID 11690643
- CAMK4 (calcium/calmodulin dependent protein kinase IV): ExTRI; PMID 2253881, 2708387
- CCNA2: ExTRI; PMID 22711989
- CCNB1: ExTRI, TRRUST; PMID 17098936
- CDKN1A: DoRothEA-A, ExTRI, TRRUST; PMID 15280358, 17130157, 17996705
- CFAP20: ExTRI; PMID 9792714
- CFTR: ExTRI; PMID 9632758
- CHMP4A: ExTRI; PMID 15719021
- CLC: ExTRI; PMID 10913168
- CREBBP: ExTRI; PMID 10215616
- CRP: ExTRI, TRRUST; PMID 18684932
- CSF2: ExTRI; PMID 18622761
- CXCL8: ExTRI; PMID 15615716
- CYP1B1: ExTRI; PMID 20631054
- CYP27A1: ExTRI; PMID 11248705
- DHFR: ExTRI; PMID 10336493
- DHODH: ExTRI; PMID 18606810, 9566876
- DNAH8: ExTRI; PMID 10082549
- DR1: ExTRI; PMID 10675336, 11283253, 11744923, 12237409, 17407552, 18048413, 8670811
- E2F1: TRRUST; PMID 9400991
- EDF1: ExTRI; PMID 8164657, 9710580
- EGF: ExTRI; PMID 15169879, 9679659
- EGFR: ExTRI; PMID 8152794, 9699517
- EIF4E: ExTRI; PMID 16024782
- ELANE: ExTRI; PMID 10989187
- EPO: ExTRI; PMID 9089389
- ERCC3 (ERCC excision repair 3, TFIIH core complex helicase subunit): ExTRI; PMID 11089979, 22848139, 7521915, 8087622, 9400991
- ERVK-11: ExTRI; PMID 12773395, 2050122
- ETS2: ExTRI; PMID 20045441
- FCGR1A: ExTRI; PMID 12130529
- FGFR1: ExTRI; PMID 1538403, 22848139, 7667110
- FN1: DoRothEA-A, HTRI; PMID 1404598, 15608673, 1845987, 2170405, 2542772, 8803927
- FOXP3: IntAct; PMID 21131965
- GAL: ExTRI; PMID 11485989, 17919657
- GC: ExTRI; PMID 18216093
- GFAP: ExTRI; PMID 7964717
- GLUD1: ExTRI; PMID 8939964
- GSTM1: ExTRI; PMID 12016223
- GTF2A1: ExTRI; PMID 10078202, 10523649, 10581267, 10617594, 10675336, 10985861, 16412700, 1644819, 18206971, 7823952, 7969171, 8051080 and 7 more
- GTF2B: ExTRI; PMID 11971135, 16330756, 7609077, 7666533, 7706261, 7823952, 8051080, 8087622, 8670811, 8946917, 9121468, 9407004
- GTF2F1: ExTRI; PMID 16330756, 7521915
- GTF2F2: ExTRI; PMID 16330756
- H1-2: ExTRI; PMID 12842912, 17978101
- H2AC19: ExTRI; PMID 9679659
- HBB: ExTRI, GEREDB; PMID 1559609, 7567458, 8370527
- HBE1: ExTRI; PMID 17704132
- HMOX1: ExTRI; PMID 12612066, 16705163, 21840992
- HSPA4: ExTRI; PMID 16330756, 8218418, 8648740, 9199313
- HSPA5 (heat shock protein family A (Hsp70) member 5): ExTRI; PMID 22530004
- IDE: ExTRI; PMID 22870279
- IGF1R: ExTRI; PMID 17600529
- IGF2 (insulin like growth factor 2): ExTRI; PMID 9502429
- IGFBP3: ExTRI; PMID 17888567
- IGFBP4 (insulin like growth factor binding protein 4): TRRUST; PMID 11058964
- IGFBP7: ExTRI; PMID 10672904, 10688640, 10896937, 11134347, 11316804, 11780067, 12192054, 16407318, 23884444, 8058785, 8524864, 8670810 and 1 more
- IL1B: ExTRI, GEREDB; PMID 7609733
- IL2RA: ExTRI; PMID 17336441
- ILK: ExTRI; PMID 12020826
- INS: ExTRI; PMID 10409662
- ISCU: ExTRI; PMID 18391020
- ISYNA1: ExTRI; PMID 15716495, 15861138
- KAT2B: ExTRI; PMID 20631054
- KLK3: ExTRI; PMID 19325002
- KRAS: ExTRI; PMID 9819395
- KRT36: ExTRI; PMID 22848139
- LAMTOR5: ExTRI; PMID 23494474
- LARGE1: ExTRI; PMID 9203586
- LAT: ExTRI; PMID 9200069
- LGALS1: ExTRI; PMID 11485989, 12612066, 16977311, 17620414, 17919657
- LITAF: ExTRI; PMID 1990276, 7862148
- LRP2 (LDL receptor related protein 2): GEREDB; PMID 10799495
- MANF (mesencephalic astrocyte derived neurotrophic factor): ExTRI; PMID 24462098
- MAP3K14: ExTRI; PMID 15637059
- MAPK8: ExTRI; PMID 17074809, 19620725
- MAPK9: ExTRI; PMID 17074809, 19620725
- ME3: ExTRI; PMID 22848139
- MED21: ExTRI; PMID 17919657
- MMP3: ExTRI; PMID 10672904, 8058785, 9203586
- MT-ATP6: ExTRI; PMID 24958592
- MYB: ExTRI; PMID 7721862
- MYC (MYC proto-oncogene, bHLH transcription factor): ExTRI, TRRUST; PMID 14506152, 15876353, 20886042, 7880838, 9797456
- MYH1: ExTRI; PMID 23494474
- MYOD1: ExTRI; PMID 21357673
- MYOG: ExTRI; PMID 8264638
- NFKBIA: ExTRI; PMID 18204072
- NPRL3: ExTRI; PMID 17919657
- NTRK1: ExTRI; PMID 19643914
- PAM: ExTRI; PMID 11971135
- PLA2G4A: ExTRI; PMID 15507318
- POLH: ExTRI; PMID 9696845
- POLI: ExTRI; PMID 19767748, 23454483, 8058785, 8887672, 9811537, 9837969
- POLR2F: ExTRI; PMID 10675336, 10760173, 14730212, 19805548, 2050122, 8247010, 8524864, 9087428, 9203586
- PPBP: TRRUST; PMID 7958954
- PSMD4: ExTRI; PMID 9792714
- PVR: ExTRI; PMID 7687540
- RASA1: ExTRI; PMID 11690643
- RB1 (RB transcriptional corepressor 1): ExTRI; PMID 10197586, 9242374, 9400991
- RNASE1: ExTRI; PMID 8816469
- SCG2 (secretogranin II): ExTRI; PMID 1869050, 2050122
- SCGB1A1: ExTRI; PMID 8887668
- SGCA: ExTRI; PMID 16797743
- SHBG: ExTRI; PMID 9852068
- SLC26A3: ExTRI; PMID 8537118
- SNAP25: ExTRI; PMID 10421633
- SNURF: ExTRI; PMID 11696545
- STIP1: ExTRI; PMID 12799429
- SUB1: ExTRI; PMID 9512709, 9792714
- SUPT3H: ExTRI; PMID 8649431
- TAF1: ExTRI; PMID 23851461
- TAF10: ExTRI; PMID 12020826, 16945932, 18722179
- TAF11: ExTRI; PMID 9108034
- TAF12: ExTRI; PMID 15637059
- TAF1A: ExTRI; PMID 7491500
- TAF1B: ExTRI; PMID 7491500
- TAF1C: ExTRI; PMID 7491500
- TAF4B: ExTRI; PMID 16088961, 17888567
- TAF5: ExTRI; PMID 15637059, 20189987
- TAF6: ExTRI; PMID 9792714
- TAF7: ExTRI; PMID 22711989, 24082143
- TAT (tyrosine aminotransferase): ExTRI; PMID 8680883, 9751712, 9814863
- TBP: ExTRI, NTNU curated; PMID 10866657, 12417716, 14976219, 15169879, 15345743, 15777844, 17074809, 20687914, 7499409, 7666533, 8034602, 8058785 and 6 more
- TENT4A: ExTRI; PMID 20226026
- TERT: ExTRI; PMID 17967894, 7666533
- TFAP4: ExTRI; PMID 16540471
- TFRC (transferrin receptor): GEREDB; PMID 17125792
- TKT: ExTRI; PMID 1323706, 18094162, 1846184
- TNFRSF11A: ExTRI; PMID 9407004
- TP63: ExTRI; PMID 19858204
- TPI1: ExTRI; PMID 25093109
- TRRAP (transformation/transcription domain associated protein): ExTRI; PMID 15876353
- UGT1A1: ExTRI; PMID 17496722
- USF1: GEREDB; PMID 8349634
- VCP: ExTRI; PMID 10666281
